Drug: Rasagiline tartrate
KEGG drug D10829
Also called: Rasagiline (TN)

Properties
Formula: (C12H13N)2. C4H6O6
Exact mass: 492.2260
Mol weight: 492.56

Efficacy
Antiparkinsonian, Monoamine oxidase B (MAO-B) inhibitor

Targets
MAOB

Pathways of the targets
Serotonergic synapse (hsa04726)
Dopaminergic synapse (hsa04728)

Metabolism
Enzyme: CYP1A2

Class
Neuropsychiatric agent
DG01568  MAO inhibitor
DG01512  Monoamine oxidase B inhibitor
DG01967  Antiparkinson agent
Metabolizing enzyme substrate
DG01892  CYP1A2 substrate

Classification
Anatomical Therapeutic Chemical (ATC) classification > N NERVOUS SYSTEM > N04 ANTI-PARKINSON DRUGS > N04B DOPAMINERGIC AGENTS > N04BD Monoamine oxidase B inhibitors > N04BD02 Rasagiline
Drug groups > Neuropsychiatric agent > DG01568  MAO inhibitor > DG01512  Monoamine oxidase B inhibitor > DG00865  Rasagiline
Drug groups > Neuropsychiatric agent > DG01967  Antiparkinson agent > DG00865  Rasagiline
Drug groups > Metabolizing enzyme substrate > DG01892  CYP1A2 substrate > DG00865  Rasagiline
Target-based classification of drugs > Enzymes > Oxidoreductases (EC1) > Amine oxidases > MAOB
New drug approvals in Europe [br08329.html] > European public assessment reports (EPAR) authorised medicine
Drug metabolizing enzymes and transporters [br08309.html] > Drug metabolizing enzymes

Comment
ATC code: N04BD02
Chemical structure group: DG00865
Product (DG00865): D02562<JP/US>

Cross-references
CAS: 136236-52-7
PubChem: 319902629
